MNXR149041: (5-L-glutamyl)-peptide:Se-Methylselenocysteine 5-glutamyltransferase

Reaction: Se-methyl-L-selenocysteine + (5-L-Glutamyl)-peptide = Peptide + gamma-Glutamyl-Se-methylselenocysteine
Not balanced or not checked.
Compounds:
- Se-methyl-L-selenocysteine (MNXM2429; chebi:58531), C4H9NO2Se, charge 0, SMILES C[Se]C[C@H]([NH3+])C(=O)[O-]
- (5-L-Glutamyl)-peptide (MNXM741393; seedM:cpd12271)
- Peptide (MNXM729066; seedM:cpd11608)
- gamma-Glutamyl-Se-methylselenocysteine (MNXM737599; keggC:C05695), C9H16N2O5Se, charge 0, SMILES C[Se]CC(NC(=O)CC[C@H](N)C(=O)O)C(=O)O
EC numbers: 2.3.2.2 (gamma-glutamyltransferase)

The same reaction in each source database:
- ModelSEED rxn06817 ((5-L-glutamyl)-peptide:Se-Methylselenocysteine 5-glutamyltransferase; R04935): Se-Methylselenocysteine + (5-L-Glutamyl)-peptide = 5-L-Glutamyl-Se-methylselenocysteine + Peptide
